A compound

Properties:
* Formula: C15H18O4
* Exact mass: 262.1205
* Mol weight: 262.30

Classification:
* Phytochemical compounds > Terpenoids > Sesquiterpenoids (C15) > Eudesmanes

The compound described above: Farinosin
KEGG compound C09450

Cross-references:
* CAS: 33299-79-5
* PubChem: 11641
* KNApSAcK: C00003283
* NIKKAJI: J18.819K
